MNXR173698: R09436

Reaction: alpha-[3-(Nitrosoamino)propyl]-3-pyridinemethanol = N2 + 1-(3-Pyridinyl)-1,4-butanediol
Mass and charge balanced.
Compounds:
- alpha-[3-(Nitrosoamino)propyl]-3-pyridinemethanol (MNXM10644; chebi:82575), C9H13N3O2, charge 0, SMILES O/N=N/CCCC(O)C1=CN=CC=C1
- N2 (MNXM51036; chebi:17997), N2, charge 0, SMILES N#N
- 1-(3-Pyridinyl)-1,4-butanediol (MNXM9553; chebi:82576), C9H13NO2, charge 0, SMILES OCCCC(O)C1=CN=CC=C1

The same reaction in each source database:
- ModelSEED rxn16273 (R09436): alpha-[3-(Nitrosoamino)propyl]-3-pyridinemethanol = N2 + 1-(3-Pyridinyl)-1,4-butanediol
